Regulated entity: Complement C1 complex
Type: complex
Organism: Homo sapiens
Identifier: SIGNOR-C309
Members: C1R, C1S, Complement C1q

Curated causal relations that act on it:
- C1R (Complement C1r subcomponent) is a component of Complement C1 complex (complex).
  Evidence (PMID 29449492; in vitro): The complement system is part of our innate immune system. The classical complement pathway is triggered by activation of the C1 initiation complex upon binding to cell surfaces. C1, or C1qr2s2, consists of four proteases, C1r and C1s, that associate with C1q, which contains antibody-binding sites. The reconstruction reveals densities for all C1q collagen-like triple helices and gC1q modules, C1r and C1s proteases
- C1S (Complement C1s subcomponent) is a component of Complement C1 complex (complex).
  Evidence (PMID 29449492; in vitro): The complement system is part of our innate immune system. The classical complement pathway is triggered by activation of the C1 initiation complex upon binding to cell surfaces. C1, or C1qr2s2, consists of four proteases, C1r and C1s, that associate with C1q, which contains antibody-binding sites. The reconstruction reveals densities for all C1q collagen-like triple helices and gC1q modules, C1r and C1s proteases
- Complement C1q (complex: C1QA, C1QB, C1QC) is a component of Complement C1 complex (complex).
  Evidence (PMID 29449492; in vitro): The complement system is part of our innate immune system. The classical complement pathway is triggered by activation of the C1 initiation complex upon binding to cell surfaces. C1, or C1qr2s2, consists of four proteases, C1r and C1s, that associate with C1q, which contains antibody-binding sites. The reconstruction reveals densities for all C1q collagen-like triple helices and gC1q modules, C1r and C1s proteases